NAD+-dependent succinate semialdehyde dehydrogenase (Aldehyde dehydrogenase-like protein yneI, yneI, UniProt P76149)

Organism: Escherichia coli K-12
EC: 1.2.1.16
Copies in the complex: 2

Function:
Involved in oxidoreductase activity. Specific function unknown.

Reactions catalysed:
Succinic acid semialdehyde + NAD + Water => 2 Hydrogen Ion + NADH + Succinic acid